Reaction: (R)-glycerate + D-mannose = (2R)-2-O-(alpha-D-mannosyl)-glycerate + H2O
Mass and charge balanced.
Compounds:
- (R)-glycerate (MNXM1136254; chebi:16659), C3H5O4, charge -1, SMILES O=C([O-])[C@H](O)CO
- D-mannose (MNXM1364107; chebi:4208), C6H12O6, charge 0, SMILES OC[C@H]1OC(O)[C@@H](O)[C@@H](O)[C@@H]1O
- (2R)-2-O-(alpha-D-mannosyl)-glycerate (MNXM730320; chebi:57541), C9H15O9, charge -1, SMILES O=C([O-])[C@@H](CO)O[C@H]1O[C@H](CO)[C@@H](O)[C@H](O)[C@@H]1O
- H2O (WATER; mnx:WATER), H2O, charge 0, SMILES [H]O[H]

The same reaction in each source database:
- KEGG: 2-O-(alpha-D-Mannosyl)-D-glycerate + H2O <=> D-Mannose + D-Glycerate
- Rhea: (2R)-2-O-(alpha-D-mannosyl)-glycerate + H2O = (R)-glycerate + D-mannose

Names: 2-O-(alpha-D-mannopyranosyl)-D-glycerate D-mannohydrolase; mannosylglycerate hydrolase
EC numbers: 3.2.1.170 (mannosylglycerate hydrolase)
Source identifiers: KEGG R12095, Rhea 58456
MetaNetX MNXR171117
